Olfr677 (MGI:MGI:3030511)
Organism: Mus musculus
Type: Gene Ontology causal activity model

Annotated activities:
- Or52e4 acts causally upstream of or within sensory perception of smell [sequence alignment: PMID 14611657]
- Or52e4 acts causally upstream of or within G protein-coupled receptor signaling pathway [sequence alignment: PMID 14611657]
- Or52e4 has olfactory receptor activity [sequence alignment: PMID 14611657]
Other statements:
- Or52e4 (located in membrane) [sequence alignment: PMID 14611657]